15,9'-dicis-Phytofluene
KEGG compound C19765

Properties:
* Formula: C40H62
* Exact mass: 542.4852
* Mol weight: 542.92

Reactions:
* 15-cis-Phytoene + Plastoquinone <=> 15,9'-dicis-Phytofluene + Plastoquinol (R09653, EC 1.3.5.5)
* 15,9'-dicis-Phytofluene + Plastoquinone <=> 9,15,9'-tricis-zeta-Carotene + Plastoquinol (R09654, EC 1.3.5.5)

Pathways:
* Carotenoid biosynthesis (map00906)
* Metabolic pathways (map01100)
* Biosynthesis of secondary metabolites (map01110)

Modules:
* Lycopene biosynthesis, geranylgeranyl-PP => lycopene (M00097)

Classification:
* Lipids > PR  Prenol lipids > PR01 Isoprenoids > PR0107 C40 isoprenoids (tetraterpenes)

Cross-references:
* PubChem: 135626232
* LIPIDMAPS: LMPR01070411
